Alcohol dehydrogenase 6 (ADH6, UniProt P28332)

Organism: Homo sapiens
Cofactors: 4 Zinc
EC: 1.1.1.1
Copies in the complex: 2

Reactions catalysed
Aldophosphamide => Alcophosphamide